Curated chemical-gene interactions, Comparative Toxicogenomics Database
Organism: Bos taurus

The compound results in decreased expression of mRNA:
- CYP17A1 (PMID 15625562)

Interactions in context:
- CARTPT protein inhibits the reaction [LHB protein results in increased abundance of the compound] (PMID 19439726)
- FSHB protein inhibits the reaction [[[NR0B1 protein binds to CYP17A1 promoter] which results in increased expression of CYP17A1 mRNA] which results in increased abundance of the compound] (PMID 22155568, 22155568)
- FSHB protein promotes the reaction [[[GATA6 protein binds to CYP17A1 promoter] which results in increased expression of CYP17A1 mRNA] which results in increased abundance of the compound] (PMID 22155568, 22155568)
- FSHB protein promotes the reaction [[[NR5A1 protein binds to CYP17A1 promoter] which results in increased expression of CYP17A1 mRNA] which results in increased abundance of the compound] (PMID 22155568, 22155568)
- [LHB protein results in increased expression of CYP17A1 mRNA] which results in increased abundance of the compound (PMID 22155568)
- [NR0B1 protein results in decreased expression of CYP17A1 mRNA] which results in decreased abundance of the compound (PMID 18409030)
- FGF9 protein inhibits the reaction [IGF1 protein promotes the reaction [Bucladesine results in increased abundance of the compound]] (PMID 22872763)
- FGF9 protein inhibits the reaction [[LHB protein co-treated with IGF1 protein] results in increased abundance of the compound] (PMID 22872763)
- FGF9 protein inhibits the reaction [LHB protein results in increased abundance of the compound] (PMID 22872763)
- FSHB protein inhibits the reaction [[[NR0B1 protein binds to STAR promoter] which results in increased expression of STAR mRNA] which results in increased abundance of the compound] (PMID 22155568)
- FSHB protein promotes the reaction [[[GATA6 protein binds to STAR promoter] which results in increased expression of STAR mRNA] which results in increased abundance of the compound] (PMID 22155568)
- FSHB protein promotes the reaction [[[NR5A1 protein binds to STAR promoter] which results in increased expression of STAR mRNA] which results in increased abundance of the compound] (PMID 22155568)
- IGF1 protein promotes the reaction [Bucladesine results in increased abundance of the compound] (PMID 22872763)
- IGF1 protein promotes the reaction [Colforsin results in increased abundance of the compound] (PMID 22872763)
- IGF1 protein results in increased abundance of the compound (PMID 21315524, 22872763)
- [LHB protein co-treated with IGF1 protein] results in increased abundance of the compound (PMID 22872763)
- INS protein results in increased abundance of the compound (PMID 21315524)
- LHB protein results in increased abundance of the compound (PMID 19439726, 22155568, 22872763)
- [LHB protein results in increased expression of STAR mRNA] which results in increased abundance of the compound (PMID 22155568)
- Valproic Acid inhibits the reaction [LHB protein results in increased abundance of the compound] (PMID 23152920)

Compound: Androstenedione (MeSH D000735)
